Pcdhgc4 (MGI:MGI:1935203)
Organism: Mus musculus
Type: Gene Ontology causal activity model

Annotated activities:
- Pcdhgc4 acts causally upstream of or within synapse organization (occurs in spinal cord) [genetic interaction: PMID 22884324]
- Pcdhgc4 has no recorded molecular function [no data found: GO_REF:0000015]
- Pcdhgc4 acts causally upstream of or within negative regulation of neuron apoptotic process (occurs in neocortex; occurs in cerebral cortex GABAergic interneuron) [genetic interaction: PMID 32633719]
Other statements:
- Pcdhgc4 (located in membrane) [direct assay: PMID 15347688]
- negative regulation of neuron apoptotic process (occurs in neocortex) [genetic interaction: PMID 32633719]